DTTP biosynthesis in Campylobacter jejuni subsp. jejuni serotype O:2 (strain ATCC 700819 / NCTC 11168)

Class: Pyrimidine metabolism

Member: Flavin-dependent thymidylate synthase, gene thyX (Cj0026c), UniProt Q9PJ85, EC 2.1.1.148
  dUMP + (6R)-5,10-methylene-5,6,7,8-tetrahydrofolate + NADPH + H(+) = dTMP + (6S)-5,6,7,8-tetrahydrofolate + NADP(+) [RHEA:29043]
  Cofactors: FAD
  Function: Catalyzes the reductive methylation of 2'-deoxyuridine-5'-monophosphate (dUMP) to 2'-deoxythymidine-5'-monophosphate (dTMP) while utilizing 5,10-methylenetetrahydrofolate (mTHF) as the methyl donor, and NADPH and FADH(2) as the reductant.
  Evidence for the pathway: by sequence model
